Reaction: an L-arginyl-[tRNAArg] + L-alpha-aspartyl group = an N-terminal L-arginiyl-L-aspartyl-[protein] + a tRNAArg
Not balanced or not checked.
Compounds:
- an L-arginyl-[tRNAArg] (MNXM162827; metacycM:Charged-ARG-tRNAs), C34H48N15O22P3*, charge -1, SMILES [*]OP(=O)([O-])OC[C@H]1O[C@@H](N2C=CC(N)=NC2=O)[C@H](O)[C@@H]1OP(=O)([O-])OC[C@H]1O[C@@H](N2C=CC(N)=NC2=O)[C@H](O)[C@@H]1OP(=O)([O-])OC[C@H]1O[C@@H](N2C=NC3=C(N)N=CN=C32)[C@H](OC(=O)[C@@H]([NH3+])CCCNC(N)=[NH2+])[C@@H]1O
- L-alpha-aspartyl group (MNXM729807; chebi:32462), C4H6NO3*, charge 0, SMILES [*]C(=O)[C@@H](N)CC(=O)O
- an N-terminal L-arginiyl-L-aspartyl-[protein] (MNXM167023; metacycM:L-arginyl-L-aspartyl-Peptides), C10H19N5O4*, charge 1, SMILES [*]C(=O)[C@H](CC(=O)[O-])NC(=O)[C@@H]([NH3+])CCCNC(N)=[NH2+]
- a tRNAArg (MNXM90751; metacycM:ARG-tRNAs), C28H34N11O21P3*, charge -3, SMILES [*]OP(=O)([O-])OC[C@H]1O[C@@H](N2C=CC(N)=NC2=O)[C@H](O)[C@@H]1OP(=O)([O-])OC[C@H]1O[C@@H](N2C=CC(N)=NC2=O)[C@H](O)[C@@H]1OP(=O)([O-])OC[C@H]1O[C@@H](N2C=NC3=C(N)N=CN=C32)[C@H](O)[C@@H]1O

The same reaction in each source database:
- MetaCyc: an L-arginyl-[tRNAArg] + an N-terminal L-aspartyl-[protein] => a tRNAArg + an N-terminal L-arginiyl-L-aspartyl-[protein] + H+
- ModelSEED: Charged-ARG-tRNAs + Proteins-With-N-Terminal-Asp = H+ + ARG-tRNAs + L-arginyl-L-aspartyl-Peptides

Names: arginyltransferase
EC numbers: 2.3.2.8 (arginyltransferase)
Source identifiers: MetaCyc RXN-17889, ModelSEED rxn46797
MetaNetX MNXR121240
